Curated chemical-gene interactions, Comparative Toxicogenomics Database
Organism: Chlorocebus aethiops

Interactions in context:
- the compound binds to and results in increased activity of PPARA protein (PMID 16239165)

Compound: Bezafibrate (MeSH D001629)
